Pathway: adenosylcobalamin biosynthesis
Organism: Salmonella typhimurium (strain LT2 / SGSC1412 / ATCC 700720)

Class: Cofactor biosynthesis

Member: Cobalt transport protein CbiM, gene cbiM (STM2023), UniProt Q05594
  Location: Cell inner membrane; Multi-pass membrane protein
  Function: Part of the energy-coupling factor (ECF) transporter complex CbiMNOQ involved in cobalt import. The complex confers cobalt uptake upon expression in E.coli; can also transport nickel with a very low affinity.
Member: Cobalt transport protein CbiN, gene cbiN (STM2022), UniProt Q05595
  Location: Cell inner membrane; Multi-pass membrane protein
  Function: Part of the energy-coupling factor (ECF) transporter complex CbiMNOQ involved in cobalt import. The complex confers cobalt uptake upon expression in E.coli; can also transport nickel with a very low affinity.
Member: Cobalt import ATP-binding protein CbiO, gene cbiO (STM2020), UniProt Q05596, EC 7.-.-.-
  Location: Cell inner membrane; Peripheral membrane protein
  Function: Part of the energy-coupling factor (ECF) transporter complex CbiMNOQ involved in cobalt import. The complex confers cobalt uptake upon expression in E.coli; can also transport nickel with a very low affinity. Presumably responsible for energy coupling to the transport system.
  Evidence for the pathway: by sequence model
Member: Cobyric acid synthase, gene cbiP (STM2019), UniProt Q05597
  Function: Catalyzes amidations at positions B, D, E, and G on adenosylcobyrinic A,C-diamide. NH(2) groups are provided by glutamine, and one molecule of ATP is hydrogenolyzed for each amidation.
Member: Cobalt transport protein CbiQ, gene cbiQ (STM2021), UniProt Q05598
  Location: Cell inner membrane; Multi-pass membrane protein
  Function: Part of the energy-coupling factor (ECF) transporter complex CbiMNOQ involved in cobalt import. The complex confers cobalt uptake upon expression in E.coli; can also transport nickel with a very low affinity.
Member: Threonine-phosphate decarboxylase, gene cobD (STM0644), UniProt P97084, EC 4.1.1.81
  O-phospho-L-threonine + H(+) = (R)-1-aminopropan-2-yl phosphate + CO2 [RHEA:11492] PMID:9446573
  Cofactors: pyridoxal 5'-phosphate
  Function: Decarboxylates L-threonine-O-3-phosphate to yield (R)-1-amino-2-propanol O-2-phosphate, the precursor for the linkage between the nucleotide loop and the corrin ring in cobalamin.
Member: Corrinoid adenosyltransferase PduO, gene pduO (STM2050), UniProt Q8ZNR5, EC 2.5.1.-
  cob(I)alamin-[corrinoid adenosyltransferase] + ATP = apo-[corrinoid adenosyltransferase] + adenosylcob(III)alamin + triphosphate [RHEA:56796] PMID:15547259, PMID:27446048, PMID:11160088
  Cofactors: heme b, Mg(2+)
  Regulation: Inhibited by ADP but not significantly by other nucleotides, inhibited by diphosphate and less well by triphosphate.
  Location: Bacterial microcompartment
  Evidence for the pathway: curator inference (PMID:10498708)
Member: L-threonine kinase, gene pduX (STM2058), UniProt Q9XDM4, EC 2.7.1.177
  L-threonine + ATP = O-phospho-L-threonine + ADP + H(+) [RHEA:33707] PMID:18308727, PMID:19509296
  Location: Cytoplasm
  Evidence for the pathway: curator inference (PMID:18308727)
Regulator: Regulatory protein PocR, gene pocR (STM2036), UniProt Q05587
  Function: Positive regulatory protein of pdu and cob operons (PubMed:7559322, PubMed:8071226, PubMed:9023178). Positively autoregulates its own expression (PubMed:7559322).

Sub-pathway: precorrin-2 from uroporphyrinogen III
Step 1 of 1: Siroheme synthase, gene cysG (STM3477), UniProt P25924, EC 2.1.1.107, 1.3.1.76, 4.99.1.4
  uroporphyrinogen III + 2 S-adenosyl-L-methionine = precorrin-2 + 2 S-adenosyl-L-homocysteine + H(+) [RHEA:32459] PMID:14595395
  precorrin-2 + NAD(+) = sirohydrochlorin + NADH + 2 H(+) [RHEA:15613] PMID:14595395
  siroheme + 2 H(+) = sirohydrochlorin + Fe(2+) [RHEA:24360] PMID:14595395
  Function: Multifunctional enzyme that catalyzes the SAM-dependent methylations of uroporphyrinogen III at position C-2 and C-7 to form precorrin-2 via precorrin-1. Then it catalyzes the NAD-dependent ring dehydrogenation of precorrin-2 to yield sirohydrochlorin. Finally, it catalyzes the ferrochelation of sirohydrochlorin to yield siroheme.
  Evidence for the pathway: by sequence model

Sub-pathway: sirohydrochlorin from precorrin-2
Step 1 of 1: Siroheme synthase, gene cysG (STM3477), UniProt P25924, EC 2.1.1.107, 1.3.1.76, 4.99.1.4
  uroporphyrinogen III + 2 S-adenosyl-L-methionine = precorrin-2 + 2 S-adenosyl-L-homocysteine + H(+) [RHEA:32459] PMID:14595395
  precorrin-2 + NAD(+) = sirohydrochlorin + NADH + 2 H(+) [RHEA:15613] PMID:14595395
  siroheme + 2 H(+) = sirohydrochlorin + Fe(2+) [RHEA:24360] PMID:14595395
  Evidence for the pathway: by sequence model

Sub-pathway: cob(II)yrinate a,c-diamide from sirohydrochlorin (anaerobic route)
Step 1 of 10: Sirohydrochlorin cobaltochelatase, gene cbiK (STM2025), UniProt Q05592, EC 4.99.1.3
  Co-sirohydrochlorin + 2 H(+) = sirohydrochlorin + Co(2+) [RHEA:15893] PMID:10451360, PMID:9150215
  Co-precorrin-2 + 3 H(+) = precorrin-2 + Co(2+) [RHEA:26269] PMID:10451360, PMID:9150215
  Function: Cobalt chelatase responsible for the insertion of cobalt during anaerobic cobalamin biosynthesis (PubMed:10451360, PubMed:9150215). Can catalyze the insertion of Co(2+) into either sirohydrochlorin or precorrin-2 (PubMed:10451360, PubMed:9150215). It is not clear which is the natural substrate in Salmonella (Probable).
Step 2 of 10: Cobalt-precorrin-2 C(20)-methyltransferase, gene cbiL (STM2024), UniProt Q05593, EC 2.1.1.151
  Co-precorrin-2 + S-adenosyl-L-methionine = Co-precorrin-3 + S-adenosyl-L-homocysteine + H(+) [RHEA:17997]
  Function: Methylates cobalt-precorrin-2 at the C-20 position to produce cobalt-precorrin-3A in the anaerobic cobalamin biosynthesis pathway.
Step 3 of 10: Probable cobalt-factor III C(17)-methyltransferase, gene cbiH (STM2027), UniProt Q05590, EC 2.1.1.-
  Co(II)-factor III + S-adenosyl-L-methionine + H(+) = Co(II)-factor IV + S-adenosyl-L-homocysteine [RHEA:45852]
  Function: Methyltransferase that likely catalyzes the ring contraction and methylation of C-17 in cobalt-factor III to form cobalt-factor IV. May also convert cobalt-precorrin-3 to cobalt-precorrin-4.
Step 4 of 10: Cobalt-precorrin-4 C(11)-methyltransferase, gene cbiF (STM2029), UniProt P0A2G9, EC 2.1.1.271
  Co-precorrin-4 + S-adenosyl-L-methionine = Co-precorrin-5A + S-adenosyl-L-homocysteine + H(+) [RHEA:26277] PMID:16866557
Step 5 of 10: Cobalt-precorrin-5A hydrolase, gene cbiG (STM2028), UniProt Q05631, EC 3.7.1.12
  Co-precorrin-5A + H2O = Co-precorrin-5B + acetaldehyde + H(+) [RHEA:26281]
  Function: Catalyzes the hydrolysis of the ring A acetate delta-lactone of cobalt-precorrin-5A resulting in the loss of the C-20 carbon and its attached methyl group in the form of acetaldehyde.
Step 6 of 10: Cobalt-precorrin-5B C(1)-methyltransferase, gene cbiD (STM2032), UniProt Q05628, EC 2.1.1.195
  Co-precorrin-5B + S-adenosyl-L-methionine = Co-precorrin-6A + S-adenosyl-L-homocysteine [RHEA:26285]
  Function: Catalyzes the methylation of C-1 in cobalt-precorrin-5B to form cobalt-precorrin-6A.
  Evidence for the pathway: by sequence model
Step 7 of 10: Cobalt-precorrin-6A reductase, gene cbiJ (STM2026), UniProt Q05591, EC 1.3.1.106
  Co-precorrin-6B + NAD(+) = Co-precorrin-6A + NADH + H(+) [RHEA:15625]
Step 8 of 10: Cobalt-precorrin-7 C(5)-methyltransferase, gene cbiE (STM2031), UniProt P0A2H1, EC 2.1.1.289
  Co-precorrin-7 + S-adenosyl-L-methionine = Co-precorrin-8X + S-adenosyl-L-homocysteine + H(+) [RHEA:34591]
Step 8 of 10: Cobalt-precorrin-6B C(15)-methyltransferase (decarboxylating), gene cbiT (STM2030), UniProt Q05632, EC 2.1.1.196
  Co-precorrin-6B + S-adenosyl-L-methionine = Co-precorrin-7 + S-adenosyl-L-homocysteine + CO2 [RHEA:36067]
  Function: Catalyzes the methylation of C-15 in cobalt-precorrin-6B followed by the decarboxylation of C-12 to form cobalt-precorrin-7.
Step 9 of 10: Cobalt-precorrin-8 methylmutase, gene cbiC (STM2033), UniProt Q05601, EC 5.4.99.60
  Co-precorrin-8X = cob(II)yrinate [RHEA:16209]
Step 10 of 10: Cobyrinate a,c-diamide synthase, gene cbiA (STM2035), UniProt P29946, EC 6.3.5.11
  cob(II)yrinate + 2 L-glutamine + 2 ATP + 2 H2O = cob(II)yrinate a,c diamide + 2 L-glutamate + 2 ADP + 2 phosphate + 2 H(+) [RHEA:26289] PMID:15311923
  Cofactors: Mg(2+)
  Evidence for the pathway: curator inference (PMID:15311923)

Sub-pathway: adenosylcobalamin from cob(II)yrinate a,c-diamide
Step 2 of 7: Corrinoid adenosyltransferase CobA, gene btuR (STM1718), UniProt P31570, EC 2.5.1.17
  2 cob(II)yrinate a,c diamide + reduced [electron-transfer flavoprotein] + 2 ATP = 2 adenosylcob(III)yrinate a,c-diamide + 2 triphosphate + oxidized [electron-transfer flavoprotein] + 3 H(+) [RHEA:11528]
  2 cob(II)alamin + reduced [electron-transfer flavoprotein] + 2 ATP = 2 adenosylcob(III)alamin + 2 triphosphate + oxidized [electron-transfer flavoprotein] + 3 H(+) [RHEA:28671]
  Location: Cytoplasm
Step 4 of 7: Cobalamin biosynthesis protein CbiB, gene cbiB (STM2034), UniProt Q05600
  Location: Cell membrane; Multi-pass membrane protein
  Function: Converts cobyric acid to cobinamide by the addition of aminopropanol on the F carboxylic group. However, the true cosubstrate could be (R)-1-amino-2-propanol O-2-phosphate, leading to cobinamide phosphate.
Step 5 of 7: Bifunctional adenosylcobalamin biosynthesis protein CobU, gene cobU (STM2018), UniProt Q05599, EC 2.7.1.156, 2.7.7.62
  adenosylcob(III)inamide + GTP = adenosylcob(III)inamide phosphate + GDP + H(+) [RHEA:15765] PMID:10869342, PMID:7559521
  adenosylcob(III)inamide + ATP = adenosylcob(III)inamide phosphate + ADP + H(+) [RHEA:15769] PMID:10869342, PMID:7559521
  adenosylcob(III)inamide phosphate + GTP + H(+) = adenosylcob(III)inamide-GDP + diphosphate [RHEA:22712] PMID:10869342, PMID:7559521
  Function: Catalyzes ATP-dependent phosphorylation of adenosylcobinamide and addition of GMP to adenosylcobinamide phosphate.
Step 6 of 7: Bifunctional adenosylcobalamin biosynthesis protein CobU, gene cobU (STM2018), UniProt Q05599, EC 2.7.1.156, 2.7.7.62
  adenosylcob(III)inamide + GTP = adenosylcob(III)inamide phosphate + GDP + H(+) [RHEA:15765] PMID:10869342, PMID:7559521
  adenosylcob(III)inamide + ATP = adenosylcob(III)inamide phosphate + ADP + H(+) [RHEA:15769] PMID:10869342, PMID:7559521
  adenosylcob(III)inamide phosphate + GTP + H(+) = adenosylcob(III)inamide-GDP + diphosphate [RHEA:22712] PMID:10869342, PMID:7559521
  Function: Catalyzes ATP-dependent phosphorylation of adenosylcobinamide and addition of GMP to adenosylcobinamide phosphate.
Step 7 of 7: Adenosylcobinamide-GDP ribazoletransferase, gene cobS (STM2017), UniProt Q05602, EC 2.7.8.26
  alpha-ribazole + adenosylcob(III)inamide-GDP = adenosylcob(III)alamin + GMP + H(+) [RHEA:16049]
  alpha-ribazole 5'-phosphate + adenosylcob(III)inamide-GDP = adenosylcob(III)alamin 5'-phosphate + GMP + H(+) [RHEA:23560]
  Cofactors: Mg(2+)
  Location: Cell inner membrane; Multi-pass membrane protein
  Function: Joins adenosylcobinamide-GDP and alpha-ribazole to generate adenosylcobalamin (Ado-cobalamin). Also synthesizes adenosylcobalamin 5'-phosphate from adenosylcobinamide-GDP and alpha-ribazole 5'-phosphate.
